Curated chemical-gene interactions, Comparative Toxicogenomics Database
Organism: Rattus norvegicus

The compound results in increased expression of mRNA:
- Myh7, Nppa, Nppb (PMID 25703824)
- Ace, Ren (PMID 25056788)

The compound results in decreased expression of mRNA:
- Gja1 (PMID 32045570)
- Kl (PMID 21389697)
- Ucp2 (PMID 25703824)

The compound results in increased phosphorylation of protein:
- Mapk8, Mapk9 (PMID 32045570)
- Mapk1 (PMID 38670245)

The compound results in increased expression of protein:
- Ahrr, Ptgs2 (PMID 38670245)

The compound results in increased localization of protein:
- Ahr (PMID 38670245)

The compound results in increased cleavage of protein:
- Casp3 (PMID 25056788)

The compound results in decreased expression of protein modified form:
- Gja1 (PMID 32045570)

Interactions in context:
- AHR protein promotes the reaction [the compound results in increased expression of NPPA mRNA] (PMID 38670245)
- AHR protein promotes the reaction [the compound results in increased expression of NPPB mRNA] (PMID 38670245)
- the compound results in increased expression of and results in increased activity of CYP1A1 protein (PMID 38670245)
- the compound results in increased expression of and results in increased activity of CYP1A2 protein (PMID 38670245)
- the compound results in decreased expression of and affects the localization of GJA1 protein (PMID 32045570)
- pyrazolanthrone inhibits the reaction [the compound results in decreased expression of and affects the localization of GJA1 protein] (PMID 32045570)
- pyrazolanthrone inhibits the reaction [the compound results in decreased expression of GJA1 mRNA] (PMID 32045570)
- 2-methyl-2H-pyrazole-3-carboxylic acid (2-methyl-4-o-tolylazophenyl)amide inhibits the reaction [the compound results in increased phosphorylation of MAPK1 protein] (PMID 38670245)
- Acetylcysteine inhibits the reaction [the compound results in increased phosphorylation of MAPK1 protein] (PMID 38670245)
- alizarin inhibits the reaction [the compound results in increased phosphorylation of MAPK1 protein] (PMID 38670245)
- AICA ribonucleotide inhibits the reaction [the compound results in decreased expression of UCP2 mRNA] (PMID 25703824)
- UCP2 protein results in decreased susceptibility to the compound (PMID 25703824)

Effects on cell and tissue processes:
- acetovanillone inhibits the reaction [the compound results in increased aerobic respiration], in Kidney Tubules, Proximal, Cells, Cultured (PMID 20519374)
- CYBA protein promotes the reaction [the compound results in increased aerobic respiration], in Kidney Tubules, Proximal, Cells, Cultured (PMID 20519374)
- the compound results in increased aerobic respiration, in Kidney Tubules, Proximal, Cells, Cultured (PMID 20519374)
- Ouabain inhibits the reaction [the compound results in increased aerobic respiration], in Kidney Tubules, Proximal, Cells, Cultured (PMID 20519374)
- [paclobutrazol affects amino acid metabolic process] which results in increased abundance of the compound, in Urine (PMID 35298131)
- the compound results in decreased cell population proliferation, in Kidney, Mesangial Cells (PMID 25056788)
- JBP 485 inhibits the reaction [[Vancomycin results in decreased excretion] which results in increased abundance of the compound], in Kidney (PMID 29964132)
- [Vancomycin results in decreased excretion] which results in increased abundance of the compound, in Kidney (PMID 29964132)
- the compound results in decreased gap junction channel activity involved in cardiac conduction electrical coupling, in Myocytes, Cardiac, Cells, Cultured (PMID 32045570)
- pyrazolanthrone inhibits the reaction [the compound results in decreased gap junction channel activity involved in cardiac conduction electrical coupling], in Myocytes, Cardiac, Cells, Cultured (PMID 32045570)
- [colistinmethanesulfonic acid affects indole metabolic process] which results in increased abundance of the compound, in Kidney (PMID 35189178)
- [colistinmethanesulfonic acid affects indole metabolic process] which results in increased abundance of the compound, in Liver (PMID 35189178)
- [Genistein affects indole metabolic process] which results in decreased abundance of the compound, in Plasma (PMID 39954026)
- [Indomethacin affects indole metabolic process] which results in increased abundance of the compound, in Kidney (PMID 36868495)
- [Indomethacin affects indole metabolic process] which results in increased abundance of the compound, in Serum (PMID 36868495)
- [Plant Extracts affects metabolic process] which results in increased abundance of the compound, in Serum (PMID 34089294)
- the compound results in increased negative regulation of cardiac muscle cell contraction, in Myocytes, Cardiac, Cells, Cultured (PMID 32045570)
- pyrazolanthrone inhibits the reaction [the compound results in increased negative regulation of cardiac muscle cell contraction], in Myocytes, Cardiac, Cells, Cultured (PMID 32045570)
- 2-methyl-2H-pyrazole-3-carboxylic acid (2-methyl-4-o-tolylazophenyl)amide inhibits the reaction [the compound results in increased positive regulation of reactive oxygen species biosynthetic process], in Myocytes, Cardiac, Cells, Cultured (PMID 38670245)
- alizarin inhibits the reaction [the compound results in increased positive regulation of reactive oxygen species biosynthetic process], in Myocytes, Cardiac, Cells, Cultured (PMID 38670245)
- the compound results in increased positive regulation of reactive oxygen species biosynthetic process, in Myocytes, Cardiac, Cells, Cultured (PMID 38670245)
- the compound results in increased reactive oxygen species metabolic process, in Myocytes, Cardiac, Cells, Cultured (PMID 25703824)
- UCP2 protein inhibits the reaction [the compound results in increased reactive oxygen species metabolic process], in Myocytes, Cardiac, Cells, Cultured (PMID 25703824)
- [Caffeine affects regulation of metabolic process] which results in increased abundance of the compound, in Serum (PMID 31568846)

Compound: Indican (MeSH D007200)
